Organism: Homo sapiens

Regulation collected from pathway and interaction resources:
1. ABL1 (Tyrosine-protein kinase ABL1) acts on [this gene product] [SPIKE; PMID 17892306, 20841568]
2. FYN (Tyrosine-protein kinase Fyn) acts on [this gene product] [HPRD, PhosphoPoint, SPIKE, Wang; PMID 8566014, 16713569]
3. PLK1 (Serine/threonine-protein kinase PLK1) acts on [this gene product] [HPRD, PhosphoPoint, SPIKE, Wang; PMID 10191277, 16189514]
4. SYK (Tyrosine-protein kinase SYK) activates [this gene product] [HPRD, PhosphoPoint, PhosphoSite, SIGNOR, Wang, iPTMnet; PMID 8617742, 9490415]
5. ZAP70 (Tyrosine-protein kinase ZAP-70) acts on [this gene product] [HPRD, NetPath, PhosphoPoint, SPIKE; PMID 8530437, 16189514]
6. ATAT1 (Alpha-tubulin N-acetyltransferase 1) activates [this gene product] [SIGNOR; PMID 29703898]
7. ELP1+ELP2+ELP3+ELP4+ELP5+ELP6 complex activates [this gene product] [SIGNOR; PMID 19185337]
8. HDAC6 (Protein deacetylase HDAC6) inhibits [this gene product] [HPRD, SPIKE, Wang; PMID 12024216]
9. MARK4 (MAP/microtubule affinity-regulating kinase 4) acts on [this gene product] [HPRD, PhosphoPoint; PMID 14594945]
10. NUMA1 (Nuclear mitotic apparatus protein 1) activates [this gene product] [SIGNOR; PMID 11956313]
11. SIRT2 (NAD-dependent protein deacetylase sirtuin-2) acts on [this gene product] [HPRD, HPRD-phos; PMID 12620231]
12. TAOK2 (Serine/threonine-protein kinase TAO2) acts on [this gene product] [HPRD, PhosphoPoint; PMID 12639963]
13. TTL (Tubulin--tyrosine ligase) inhibits [this gene product] [SIGNOR; PMID 22020298]
14. Signalling regulators without a cited paper, each activates [this gene product]: ESR1 [Wang]
15. AR (Androgen receptor) regulates transcription of [this gene product] [HTRIdb; PMID 20610535]
16. ESR1 (Estrogen receptor) regulates transcription of [this gene product] [HTRIdb; PMID 18414489]
17. Small molecules without a cited paper, each acts on [this gene product]: 10629256, 11354606, 13342, 138911098, 148124, 249332, 36314, 5311, 5311497, 5978, 6445540, 9854073 [CancerDrugsDB]
18. Acetylation at Lys40 by ATAT1 [SIGNOR; PMID 29703898]
19. Deacetylation at Lys40 by SIRT2 [HPRD; PMID 12620231]
20. Phosphorylation at Tyr432 by SYK [HPRD, KEA, PhosphoSite, SIGNOR; PMID 8617742, 9490415]
21. Binding partners, no direction known: BCAR1 [HPRD, SPIKE; PMID 16169070, 17145710]; CALB2 [HPRD, SPIKE; PMID 10942575, 16189514]; CLIP1 [IntAct, Lit-BM-17, SPIKE; PMID 16455083]; EGFR [HPRD, SPIKE; PMID 16799092, 17145710]; ENO2 [HPRD, SPIKE; PMID 16169070]; GNAI2 [HPRD, SPIKE; PMID 16169070, 17145710]; GRB2 [SPIKE, Wang; PMID 17145710]; HSPH1 [HPRD, SPIKE; PMID 12749852, 16189514]; MAGED1 [HPRD, SPIKE; PMID 16169070, 17145710]; MAPT [HINT, HPRD, Lit-BM-17; PMID 19681044, 24251416, 9922135]; RAC1 [HPRD, SPIKE; PMID 8631991, 16189514]; RACGAP1 [HPRD, SPIKE; PMID 11942621, 16189514]; RBM23 [HPRD, SPIKE; PMID 16169070]; S100A8 [HPRD, SPIKE; PMID 16169070, 17145710]; SIAH1 [HPRD, SPIKE; PMID 11146551, 16713569]; SIMC1 [HPRD, SPIKE; PMID 16169070]; STARD13 [HPRD, SPIKE; PMID 14697242]; TBCB [HPRD, SPIKE; PMID 9265649, 16713569]; TBCE [HPRD, SPIKE; PMID 9265649, 16189514]; TCP11L2 [HINT, HuRI, IntAct; PMID 33961781, 32296183]; TM4SF1 [HPRD, SPIKE; PMID 16169070, 17145710]; VAV1 [HPRD, NetPath; PMID 8530437]; YWHAG [HPRD, Wang; PMID 15324660]

Intercellular roles and location: ecm, intracellular, intracellular intercellular related, receptor

Target: TUBA4A
Identifier: P68366
Protein name: Tubulin alpha-4A chain